A KEGG ortholog group

## Pathways
- Cadherin signaling (map04519)

## Diseases
- Early infantile epileptic encephalopathy (H00606)
- PCDH19-related epilepsy syndrome (H01775)

## Functional classification
- KEGG Orthology (KO) > Brite Hierarchies > Protein families: signaling and cellular processes > Cell adhesion molecules
- Cell adhesion molecules > Cadherins > Protocadherins

Name of this ortholog: protocadherin-19, delta 2
KEGG ortholog K28837
Symbol: PCDH19

## Genes in model organisms
- Homo sapiens (human): PCDH19
- Mus musculus (house mouse): Pcdh19
- Rattus norvegicus (rat): Pcdh19
- Danio rerio (zebrafish): pcdh19

## References
- Dibbens LM et al. X-linked protocadherin 19 mutations cause female-limited epilepsy and cognitive impairment. Nat Genet 40:776-81 (2008) doi:10.1038/ng.149
- Gerosa L et al. The epilepsy-associated protein PCDH19 undergoes NMDA receptor-dependent proteolytic cleavage and regulates the expression of immediate-early genes. Cell Rep 39:110857 (2022) doi:10.1016/j.celrep.2022.110857
